Curated chemical-gene interactions, Comparative Toxicogenomics Database
Organism: Homo sapiens

Interactions in context:
- MEF2D protein results in increased susceptibility to the compound (PMID 22891246)

Compound: bis(3)-cognitin (MeSH C577051)
